mul-1 (WB:WBGene00018646)
GO-CAM causal activity model. Organism: Caenorhabditis elegans.

Annotated activities:
- mul-1 acts in response to gamma radiation [expression pattern: PMID 19104912]